salvinorin A
Azumapecten farreri, Comparative Toxicogenomics Database, MeSH C090499

Effects on cell and tissue processes:
- [sodium arsenate affects hydrocarbon metabolic process] which results in increased abundance of salvinorin A, in Gills (PMID 36459772)
